Curated chemical-gene interactions, Comparative Toxicogenomics Database
Organism: organism not stated

Interactions in context:
- the compound binds to and results in decreased activity of CRHR2 protein (PMID 11641109, 15652653)

Compound: sauvagine (MeSH C025727)
